Carvedilol
Organism: Homo sapiens

Receptors in cell-cell communication lists:
- ABCB1 (ATP-dependent translocase ABCB1): listed by MetaLinksDB; metabolite inhibition; score 747
- ACKR3 (Atypical chemokine receptor 3): listed by MetaLinksDB; metabolite binding; score 274
- ADORA1 (Adenosine receptor A1): listed by MetaLinksDB; metabolite binding; score 420
- ADORA2A (Adenosine receptor A2a): listed by MetaLinksDB; metabolite binding; score 274
- ADORA2B (Adenosine receptor A2b): listed by MetaLinksDB; metabolite binding; score 274
- ADRA1A (Alpha-1A adrenergic receptor): listed by MetaLinksDB; metabolite pred_bind; score 933; metabolite binding; metabolite inhibition
- ADRA1B (Alpha-1B adrenergic receptor): listed by MetaLinksDB; metabolite binding; score 935; metabolite inhibition
- ADRA1D (Alpha-1D adrenergic receptor): listed by MetaLinksDB; metabolite binding; score 986; metabolite inhibition
- ADRA2A (Alpha-2A adrenergic receptor): listed by MetaLinksDB; metabolite binding; score 950; metabolite inhibition
- ADRA2C (Alpha-2C adrenergic receptor): listed by MetaLinksDB; metabolite binding; score 964; metabolite inhibition
- ADRB1 (Beta-1 adrenergic receptor): listed by MetaLinksDB; metabolite binding; score 999; metabolite inhibition; metabolite activation
- ADRB2 (Beta-2 adrenergic receptor): listed by MetaLinksDB; metabolite binding; score 998; metabolite inhibition
- ADRB3 (Beta-3 adrenergic receptor): listed by MetaLinksDB; metabolite binding; score 985; metabolite inhibition
- AGTR1 (Type-1 angiotensin II receptor): listed by MetaLinksDB; metabolite binding; score 435
- AGTR2 (Type-2 angiotensin II receptor): listed by MetaLinksDB; metabolite binding; score 375
- APLNR (Apelin receptor): listed by MetaLinksDB; metabolite binding; score 274
- AVPR1A (Vasopressin V1a receptor): listed by MetaLinksDB; metabolite binding; score 274
- AVPR1B (Vasopressin V1b receptor): listed by MetaLinksDB; metabolite binding; score 274
- AVPR2 (Vasopressin V2 receptor): listed by MetaLinksDB; metabolite binding; score 274
- BDKRB1 (B1 bradykinin receptor): listed by MetaLinksDB; metabolite binding; score 274
- BRS3 (Bombesin receptor subtype-3): listed by MetaLinksDB; metabolite binding; score 274
- CCKAR (Cholecystokinin receptor type A): listed by MetaLinksDB; metabolite binding; score 274
- CCKBR (Gastrin/cholecystokinin type B receptor): listed by MetaLinksDB; metabolite binding; score 274
- CCR1 (C-C chemokine receptor type 1): listed by MetaLinksDB; metabolite binding; score 274
- CCR3 (C-C chemokine receptor type 3): listed by MetaLinksDB; metabolite binding; score 274
- CCR4 (C-C chemokine receptor type 4): listed by MetaLinksDB; metabolite binding; score 274
- CCR5 (C-C chemokine receptor type 5): listed by MetaLinksDB; metabolite binding; score 274
- CCR9 (C-C chemokine receptor type 9): listed by MetaLinksDB; metabolite binding; score 274
- CNR1 (Cannabinoid receptor 1): listed by MetaLinksDB; metabolite binding; score 274
- CNR2 (Cannabinoid receptor 2): listed by MetaLinksDB; metabolite binding; score 274
- CXCR4 (C-X-C chemokine receptor type 4): listed by MetaLinksDB; metabolite binding; score 274
- CXCR6 (C-X-C chemokine receptor type 6): listed by MetaLinksDB; metabolite binding; score 274
- DRD2 (Dopamine receptor D2): listed by MetaLinksDB; metabolite binding; score 614
- DRD3 (Dopamine receptor D3): listed by MetaLinksDB; metabolite binding; score 522
- DRD4 (Dopamine receptor D4): listed by MetaLinksDB; metabolite binding; score 274
- DRD5 (Dopamine receptor D5): listed by MetaLinksDB; metabolite binding; score 338
- EDNRA (Endothelin-1 receptor): listed by MetaLinksDB; metabolite binding; score 274
- EDNRB (Endothelin receptor type B): listed by MetaLinksDB; metabolite binding; score 274
- FFAR4 (Free fatty acid receptor 4): listed by MetaLinksDB; metabolite binding; score 274
- GALR1 (Galanin receptor type 1): listed by MetaLinksDB; metabolite binding; score 274
- GALR2 (Galanin receptor type 2): listed by MetaLinksDB; metabolite binding; score 274
- GALR3 (Galanin receptor type 3): listed by MetaLinksDB; metabolite binding; score 274
- GHSR (Growth hormone secretagogue receptor type 1): listed by MetaLinksDB; metabolite binding; score 274
- GNRHR (Gonadotropin-releasing hormone receptor): listed by MetaLinksDB; metabolite binding; score 274
- GPR119 (Glucose-dependent insulinotropic receptor): listed by MetaLinksDB; metabolite binding; score 274
- GPR12 (G protein-coupled receptor 12): listed by MetaLinksDB; metabolite binding; score 274
- GPR135 (G protein-coupled receptor 135): listed by MetaLinksDB; metabolite binding; score 274
- GPR139 (Probable G protein-coupled receptor 139): listed by MetaLinksDB; metabolite binding; score 274
- GPR142 (G protein-coupled receptor 142): listed by MetaLinksDB; metabolite binding; score 274
- GPR148 (Probable G protein-coupled receptor 148): listed by MetaLinksDB; metabolite binding; score 274
- GPR150 (Probable G protein-coupled receptor 150): listed by MetaLinksDB; metabolite binding; score 274
- GPR151 (G protein-coupled receptor 151): listed by MetaLinksDB; metabolite binding; score 274
- GPR173 (Probable G protein-coupled receptor 173): listed by MetaLinksDB; metabolite binding; score 274
- GPR176 (G protein-coupled receptor 176): listed by MetaLinksDB; metabolite binding; score 274
- GPR19 (Probable G protein-coupled receptor 19): listed by MetaLinksDB; metabolite binding; score 274
- GPR22 (G protein-coupled receptor 22): listed by MetaLinksDB; metabolite binding; score 274
- GPR26 (G protein-coupled receptor 26): listed by MetaLinksDB; metabolite binding; score 274
- GPR27 (Probable G protein-coupled receptor 27): listed by MetaLinksDB; metabolite binding; score 274
- GPR3 (G protein-coupled receptor 3): listed by MetaLinksDB; metabolite binding; score 274
- GPR37 (Prosaposin receptor GPR37): listed by MetaLinksDB; metabolite binding; score 274
- GPR37L1 (G protein-coupled receptor 37-like 1): listed by MetaLinksDB; metabolite binding; score 274
- GPR39 (G protein-coupled receptor 39): listed by MetaLinksDB; metabolite binding; score 274
- GPR45 (Probable G protein-coupled receptor 45): listed by MetaLinksDB; metabolite binding; score 274
- GPR52 (G protein-coupled receptor 52): listed by MetaLinksDB; metabolite binding; score 274
- GPR6 (G protein-coupled receptor 6): listed by MetaLinksDB; metabolite binding; score 274
- GPR61 (G protein-coupled receptor 61): listed by MetaLinksDB; metabolite binding; score 274
- GPR62 (G protein-coupled receptor 62): listed by MetaLinksDB; metabolite binding; score 274
- GPR63 (Probable G protein-coupled receptor 63): listed by MetaLinksDB; metabolite binding; score 274
- GPR65 (G protein-coupled receptor 65): listed by MetaLinksDB; metabolite binding; score 274
- GPR78 (G protein-coupled receptor 78): listed by MetaLinksDB; metabolite binding; score 274
- GPR83 (G protein-coupled receptor 83): listed by MetaLinksDB; metabolite binding; score 274
- GPR84 (G protein-coupled receptor 84): listed by MetaLinksDB; metabolite binding; score 274
- GPR85 (Probable G protein-coupled receptor 85): listed by MetaLinksDB; metabolite binding; score 274
- GPR88 (G protein-coupled receptor 88): listed by MetaLinksDB; metabolite binding; score 274
- GRPR (Gastrin-releasing peptide receptor): listed by MetaLinksDB; metabolite binding; score 274
- HCRTR1 (Orexin/Hypocretin receptor type 1): listed by MetaLinksDB; metabolite binding; score 274
- HCRTR2 (Orexin receptor type 2): listed by MetaLinksDB; metabolite binding; score 274
- HRH2 (Histamine H2 receptor): listed by MetaLinksDB; metabolite binding; score 274
- HRH3 (Histamine H3 receptor): listed by MetaLinksDB; metabolite binding; score 274
- HRH4 (Histamine H4 receptor): listed by MetaLinksDB; metabolite binding; score 274
- HTR1A (5-hydroxytryptamine receptor 1A): listed by MetaLinksDB; metabolite pred_bind; score 750; metabolite binding
- HTR1B (5-hydroxytryptamine receptor 1B): listed by MetaLinksDB; metabolite binding; score 318
- HTR1E (5-hydroxytryptamine receptor 1E): listed by MetaLinksDB; metabolite binding; score 274
- HTR1F (5-hydroxytryptamine receptor 1F): listed by MetaLinksDB; metabolite binding; score 274
- HTR2B (5-hydroxytryptamine receptor 2B): listed by MetaLinksDB; metabolite binding; score 710
- HTR2C (5-hydroxytryptamine receptor 2C): listed by MetaLinksDB; metabolite binding; score 609
- HTR4 (5-hydroxytryptamine receptor 4): listed by MetaLinksDB; metabolite binding; score 360
- HTR5A (5-hydroxytryptamine receptor 5A): listed by MetaLinksDB; metabolite binding; score 274
- HTR6 (5-hydroxytryptamine receptor 6): listed by MetaLinksDB; metabolite binding; score 397
- HTR7 (5-hydroxytryptamine receptor 7): listed by MetaLinksDB; metabolite binding; score 274
- KCNH2 (Voltage-gated inwardly rectifying potassium channel KCNH2): listed by MetaLinksDB; metabolite inhibition; score 884
- KCNK3 (Potassium channel subfamily K member 3): listed by MetaLinksDB; metabolite inhibition; score 700
- KISS1R (KiSS-1 receptor): listed by MetaLinksDB; metabolite binding; score 274
- LPAR1 (Lysophosphatidic acid receptor 1): listed by MetaLinksDB; metabolite binding; score 274
- LPAR2 (Lysophosphatidic acid receptor 2): listed by MetaLinksDB; metabolite binding; score 274
- LPAR3 (Lysophosphatidic acid receptor 3): listed by MetaLinksDB; metabolite binding; score 274
- LTB4R (Leukotriene B4 receptor 1): listed by MetaLinksDB; metabolite binding; score 274
- LTB4R2 (Leukotriene B4 receptor 2): listed by MetaLinksDB; metabolite binding; score 274
- MC1R (Melanocyte-stimulating hormone receptor): listed by MetaLinksDB; metabolite binding; score 274
- MC2R (Adrenocorticotropic hormone receptor): listed by MetaLinksDB; metabolite binding; score 274
- MC3R (Melanocortin receptor 3): listed by MetaLinksDB; metabolite binding; score 274
- MC4R (Melanocortin receptor 4): listed by MetaLinksDB; metabolite binding; score 274
- MC5R (Melanocortin receptor 5): listed by MetaLinksDB; metabolite binding; score 274
- MCHR1 (Melanin-concentrating hormone receptor 1): listed by MetaLinksDB; metabolite binding; score 274
- MCHR2 (Melanin-concentrating hormone receptor 2): listed by MetaLinksDB; metabolite binding; score 274
- MLNR (Motilin receptor): listed by MetaLinksDB; metabolite binding; score 274
- NMBR (Neuromedin-B receptor): listed by MetaLinksDB; metabolite binding; score 274
- NMUR1 (Neuromedin-U receptor 1): listed by MetaLinksDB; metabolite binding; score 274
- NMUR2 (Neuromedin-U receptor 2): listed by MetaLinksDB; metabolite binding; score 274
- NPBWR2 (Neuropeptides B/W receptor type 2): listed by MetaLinksDB; metabolite binding; score 274
- NPFFR1 (Neuropeptide FF receptor 1): listed by MetaLinksDB; metabolite binding; score 274
- NPFFR2 (Neuropeptide FF receptor 2): listed by MetaLinksDB; metabolite binding; score 274
- NPSR1 (Neuropeptide S receptor): listed by MetaLinksDB; metabolite binding; score 274
- NPY1R (Neuropeptide Y receptor type 1): listed by MetaLinksDB; metabolite binding; score 274
- NPY2R (Neuropeptide Y receptor type 2): listed by MetaLinksDB; metabolite binding; score 274
- NPY4R (Neuropeptide Y receptor type 4): listed by MetaLinksDB; metabolite binding; score 274
- NPY5R (Neuropeptide Y receptor type 5): listed by MetaLinksDB; metabolite binding; score 274
- NTSR1 (Neurotensin receptor type 1): listed by MetaLinksDB; metabolite binding; score 274
- NTSR2 (Neurotensin receptor type 2): listed by MetaLinksDB; metabolite binding; score 274
- OPN1LW (Long-wave-sensitive opsin 1): listed by MetaLinksDB; metabolite binding; score 274
- OPN1SW (Short-wave-sensitive opsin 1): listed by MetaLinksDB; metabolite binding; score 274
- OPN3 (Opsin-3): listed by MetaLinksDB; metabolite binding; score 274
- OPN4 (Melanopsin): listed by MetaLinksDB; metabolite binding; score 274
- OPN5 (Opsin-5): listed by MetaLinksDB; metabolite binding; score 274
- OPRD1 (Delta-type opioid receptor): listed by MetaLinksDB; metabolite binding; score 274
- OPRK1 (Kappa-type opioid receptor): listed by MetaLinksDB; metabolite binding; score 274
- OPRL1 (Nociceptin receptor): listed by MetaLinksDB; metabolite binding; score 274
- OPRM1 (Mu-type opioid receptor): listed by MetaLinksDB; metabolite binding; score 274
- OXTR (Oxytocin receptor): listed by MetaLinksDB; metabolite binding; score 274
- PRLHR (Prolactin-releasing peptide receptor): listed by MetaLinksDB; metabolite binding; score 274
- PROKR1 (Prokineticin receptor 1): listed by MetaLinksDB; metabolite binding; score 274
- PROKR2 (Prokineticin receptor 2): listed by MetaLinksDB; metabolite binding; score 274
- PTGDR (Prostaglandin D2 receptor): listed by MetaLinksDB; metabolite binding; score 274
- PTGER1 (Prostaglandin E2 receptor EP1 subtype): listed by MetaLinksDB; metabolite binding; score 274
- PTGER2 (Prostaglandin E2 receptor EP2 subtype): listed by MetaLinksDB; metabolite binding; score 274
- PTGER3 (Prostaglandin E2 receptor EP3 subtype): listed by MetaLinksDB; metabolite binding; score 274
- PTGER4 (Prostaglandin E2 receptor EP4 subtype): listed by MetaLinksDB; metabolite binding; score 274
- PTGFR (Prostaglandin F2-alpha receptor): listed by MetaLinksDB; metabolite binding; score 274
- PTGIR (Prostacyclin receptor): listed by MetaLinksDB; metabolite binding; score 274
- QRFPR (Pyroglutamylated RF-amide peptide receptor): listed by MetaLinksDB; metabolite binding; score 274
- RHO (Rhodopsin): listed by MetaLinksDB; metabolite binding; score 274
- RXFP3 (Relaxin-3 receptor 1): listed by MetaLinksDB; metabolite binding; score 274
- RXFP4 (Relaxin-3 receptor 2): listed by MetaLinksDB; metabolite binding; score 274
- RYR2 (Ryanodine receptor 2): listed by MetaLinksDB; metabolite activation; score 784
- SSTR1 (Somatostatin receptor type 1): listed by MetaLinksDB; metabolite binding; score 274
- SSTR2 (Somatostatin receptor type 2): listed by MetaLinksDB; metabolite binding; score 274
- SSTR4 (Somatostatin receptor type 4): listed by MetaLinksDB; metabolite binding; score 274
- SSTR5 (Somatostatin receptor type 5): listed by MetaLinksDB; metabolite binding; score 274
- TAAR1 (Trace amine-associated receptor 1): listed by MetaLinksDB; metabolite binding; score 274
- TAAR2 (Trace amine-associated receptor 2): listed by MetaLinksDB; metabolite binding; score 274
- TAAR5 (Trace amine-associated receptor 5): listed by MetaLinksDB; metabolite binding; score 274
- TAAR6 (Trace amine-associated receptor 6): listed by MetaLinksDB; metabolite binding; score 274
- TAAR8 (Trace amine-associated receptor 8): listed by MetaLinksDB; metabolite binding; score 274
- TBXA2R (Thromboxane A2 receptor): listed by MetaLinksDB; metabolite binding; score 274
- TRHR (Thyrotropin-releasing hormone receptor): listed by MetaLinksDB; metabolite binding; score 274
- UTS2R (Urotensin-2 receptor): listed by MetaLinksDB; metabolite binding; score 274